SynGO synapse annotation of Ophn1
Organism: Rattus norvegicus
Type: Gene Ontology causal activity model
Rationale: Fig.1: "Distribution and localization of oligophrenin-1 in the brain" - "Our studies also showed that oligophrenin-1 is present at presynaptic sites. Endogenous oligophrenin-1 immunolabeling was observed as numerous puncta along axons and overlapped with synaptophysin at some presynaptic terminals (Fig. 1e). ". Experimental description: - "Medium-density primary hippocampal neuron cultures were prepared from E18 rat embryos as described"

Annotated activities:
1. activity of Ophn1 [cell-based assay, confocal microscopy, immunodetection assay: PMID 15034583]
   occurs in: presynapse (part of hippocampal formation) [PMID 15034583]

Gene products: Ophn1